Pathway figure: Ferroptosis in radiotherapy
Paper: Ferroptosis as a therapeutic target in cancer: mechanisms, immune interactions, and emerging strategies. Bufu Tang, et al. Mol Cancer. 2026;25(NA). PMC13195957, F9
Text mining of the figure suggests these Homo sapiens genes: ACSL4, SLC7A11, GPX4, TAM, ATM

Caption: Mechanism of ferroptosis in radiotherapy. This figure illustrates strategies to combine ferroptosis inducers with immunotherapy and highlights context-dependent outcomes. (Top left panel) Combination of Immunotherapy with Other Treatments: The natural compound Icariin (ICA) combined with anti-PD-1 promotes mitochondrial damage-induced ferroptosis and enhances T cell receptor (TCR) signaling (e.g., CD69). Radiation therapy (RT) induces reactive oxygen species (ROS) and upregulates ACSL4, promoting lipid peroxidation. (Top right panel) Ferroptosis reduces therapeutic efficacy: In specific contexts, DAMPs released from ferroptotic cells can be phagocytosed by macrophages, driving their polarization towards a pro-tumor M2-like phenotype, an effect potentiated by oncogenic KRASG12D. Metabolic reprogramming in the tumor microenvironment (TME), including iron overload and lipid peroxidation, can increase the sensitivity of CD8⁺ T cells to ferroptosis, potentially undermining antitumor immunity.(Bottom left panel) Targeting tumor cells: Inducing ferroptosis in tumor cells leads to the release of DAMPs. This process can stimulate antitumor immunity, contributing to tumor control.(Bottom right panel) Targeting immune cells: Inducing ferroptosis in specific immune cell populations (e.g., immunosuppressive macrophages) within the TME. This can help transform immunologically “cold” tumors (low immune infiltration) into “hot” tumors (high immune infiltration), thereby promoting antitumor immunity.(Central section) Immune therapy and Ferroptosis: Key molecular interactions include p53-mediated ferroptosis induction, immune checkpoint inhibitors (ICI) enhancing therapeutic efficacy, and in glioblastoma, ferritin light chain (FTL) promoting macrophage polarization towards an M2 phenotype, which can increase sensitivity to PD-1 blockade. Ionizing radiation (IR) generates reactive oxygen species (ROS) and free radicals, leading to DNA damage and disruption of various biomolecules, including lipids. IR promotes ferroptosis through multiple mechanisms. On one hand, IR upregulates ACSL4 expression, enhancing lipid peroxidation and ferroptotic cell death. On the other hand, IR downregulates the expression of SLC7A11 and GPX4, two key regulators that suppress ferroptosis. Additionally, X-ray-induced hydrated electrons can directly reduce ferric ions (Fe³⁺) and protein-bound iron (such as ferric succinylprotein complexes) without the need for auxiliary ligands. Both in vitro and in vivo studies demonstrate that ferric succinate effectively promotes ferroptosis and exhibits potent tumor growth inhibition. In hepatocellular carcinoma (HCC), METTL3 enhances the stability of SLC7A11 mRNA by targeting the adenosine residue at position + 1795 and reduces SLC7A11 protein ubiquitination. In combination with immunotherapy, SLC7A11 plays a central role in mediating synergistic anti-tumor effects. Immune checkpoint blockade activates CD8⁺ T cells, while radiotherapy activates ATM signaling and promotes interferon-γ (IFNγ) release. Together, these pathways converge to suppress SLC7A11 expression, thereby enhancing lipid peroxidation and ferroptosis in tumor cells
